AMP biosynthesis via de novo pathway in Bacillus thuringiensis subsp. konkukian (strain 97-27)

Class: Purine metabolism

Sub-pathway: AMP from IMP
Step 1 of 2: Adenylosuccinate synthetase, gene purA (BT9727_5148), UniProt Q6HAG9, EC 6.3.4.4
  IMP + L-aspartate + GTP = N(6)-(1,2-dicarboxyethyl)-AMP + GDP + phosphate + 2 H(+) [RHEA:15753]
  Cofactors: Mg(2+)
  Location: Cytoplasm
  Function: Plays an important role in the de novo pathway of purine nucleotide biosynthesis. Catalyzes the first committed step in the biosynthesis of AMP from IMP.
  Evidence for the pathway: by sequence model
